Organism: Bacillus cereus (strain ATCC 14579 / DSM 31 / CCUG 7414 / JCM 2152 / NBRC 15305 / NCIMB 9373 / NCTC 2599 / NRRL B-3711)

Sub-pathway: phosphatidylethanolamine from CDP-diacylglycerol
Step 2 of 2: Phosphatidylserine decarboxylase proenzyme, gene psd (BC_4335), UniProt Q818C6, EC 4.1.1.65
  a 1,2-diacyl-sn-glycero-3-phospho-L-serine + H(+) = a 1,2-diacyl-sn-glycero-3-phosphoethanolamine + CO2 [RHEA:20828]
  Cofactors: pyruvate
  Location: Cell membrane; Peripheral membrane protein
  Function: Catalyzes the formation of phosphatidylethanolamine (PtdEtn) from phosphatidylserine (PtdSer).
  Evidence for the pathway: by sequence model

Pathway: phosphatidylethanolamine biosynthesis (phospholipid metabolism) in Bacillus cereus (strain ATCC 14579 / DSM 31 / CCUG 7414 / JCM 2152 / NBRC 15305 / NCIMB 9373 / NCTC 2599 / NRRL B-3711).
